EC 2.7.2.8: acetylglutamate kinase (BRENDA) (part 1 of 3)
Reaction: ATP + N-acetyl-L-glutamate = ADP + N-acetyl-L-glutamyl 5-phosphate
Class: Transferases > Transferring phosphorus-containing groups > Phosphotransferases with a carboxy group as acceptor
Synonyms: acetylglutamate kinase, acetylglutamate phosphokinase, amino-acid acetyltransferase, argB, CcNAGK, EcNAGK, kinase, acetylglutamate (phosphorylating), mmNAGS/K, N-acetyl-glutamate 5-phosphotransferase, N-acetyl-L-glutamate 5-phosphotransferase, N-acetyl-L-glutamate kinase, N-acetyl-L-glutamate synthase/kinase, N-acetylglutamate 5-phosphotransferase, N-acetylglutamate kinase, N-acetylglutamate phosphokinase, N-acetylglutamate-5-phosphotransferase, N-acetylglutamic 5-phosphotransferase, NagK, NAGK1, NAGS-K, SYPA5-5 N-acetylglutamate kinase, xcNAGS/K, yNAGK
BRENDA pathways: arginine metabolism
KEGG pathways: Biosynthesis of secondary metabolites
MetaCyc pathways: L-arginine biosynthesis II (acetyl cycle); L-arginine biosynthesis III (via N-acetyl-L-citrulline); L-ornithine biosynthesis I

Protein in Corynebacterium glutamicum: studied in [Xu 2012b]; argB (Q59281) [Yang 2017]
Natural substrates and products in Corynebacterium glutamicum: ATP + N-acetyl-L-glutamate -> ADP + N-acetyl-L-glutamyl 5-phosphate [Yang 2017]
Substrates and products in Corynebacterium glutamicum: ATP + N-acetyl-L-glutamate -> ADP + N-acetyl-L-glutamate 5-phosphate [Xu 2012b]
Inhibitors (-) in Corynebacterium glutamicum: L-arginine [Xu 2012b, Yang 2017]
IC50 in Corynebacterium glutamicum: 0.4 mM for L-arginine (wild-type, pH and temperature not specified in the publication) [Xu 2012b]; 1.8 mM for L-arginine (mutant W23A, pH and temperature not specified in the publication) [Xu 2012b]; 6.4 mM for L-arginine (mutant DELTA8, pH and temperature not specified in the publication) [Xu 2012b]; 6.8 mM for L-arginine (mutant DELTA25, pH and temperature not specified in the publication) [Xu 2012b]; 8.6 mM for L-arginine (mutant E281A, pH and temperature not specified in the publication) [Xu 2012b]; 14.8 mM for L-arginine (mutant R209K, pH and temperature not specified in the publication) [Xu 2012b]; 14.9 mM for L-arginine (mutant G287A, pH and temperature not specified in the publication) [Xu 2012b]; 15.7 mM for L-arginine (mutant H268A, pH and temperature not specified in the publication) [Xu 2012b]; 16.1 mM for L-arginine (mutant E19A, pH and temperature not specified in the publication) [Xu 2012b]; 16.2 mM for L-arginine (mutant G287D, pH and temperature not specified in the publication) [Xu 2012b]; 18.5 mM for L-arginine (mutant R209A, pH and temperature not specified in the publication) [Xu 2012b]; 21.7 mM for L-arginine (mutant H26A, pH and temperature not specified in the publication) [Xu 2012b]; 22.3 mM for L-arginine (mutant H268N, pH and temperature not specified in the publication) [Xu 2012b]; 24.4 mM for L-arginine (mutant E19R, pH and temperature not specified in the publication) [Xu 2012b]; 28.4 mM for L-arginine (mutant DELTA2-15, pH and temperature not specified in the publication) [Xu 2012b]; 59.2 mM for L-arginine (mutant DELTA2-19, pH and temperature not specified in the publication) [Xu 2012b]; 65.2 mM for L-arginine (mutant DELTA2-29, pH and temperature not specified in the publication) [Xu 2012b]
KM in Corynebacterium glutamicum: 3.14 mM for N-acetyl-L-glutamate (mutant H26A, pH and temperature not specified in the publication) [Xu 2012b]; 3.25 mM for N-acetyl-L-glutamate (mutant H268N, pH and temperature not specified in the publication) [Xu 2012b]; 3.32 mM for N-acetyl-L-glutamate (mutant G287D, pH and temperature not specified in the publication) [Xu 2012b]; 3.43 mM for N-acetyl-L-glutamate (mutant E19R, pH and temperature not specified in the publication) [Xu 2012b]; 3.52 mM for N-acetyl-L-glutamate (wild-type, pH and temperature not specified in the publication) [Xu 2012b]; 3.61 mM for N-acetyl-L-glutamate (mutant E19A, pH and temperature not specified in the publication) [Xu 2012b]; 3.72 mM for N-acetyl-L-glutamate (mutant R209A, pH and temperature not specified in the publication) [Xu 2012b]; 3.76 mM for N-acetyl-L-glutamate (mutant H268A, pH and temperature not specified in the publication) [Xu 2012b]; 3.86 mM for N-acetyl-L-glutamate (mutant G287A, pH and temperature not specified in the publication) [Xu 2012b]; 3.89 mM for N-acetyl-L-glutamate (mutant W23A, pH and temperature not specified in the publication) [Xu 2012b]; 3.96 mM for N-acetyl-L-glutamate (mutant R209K, pH and temperature not specified in the publication) [Xu 2012b]; 6.98 mM for N-acetyl-L-glutamate (mutant DELTA8, pH and temperature not specified in the publication) [Xu 2012b]; 7.84 mM for N-acetyl-L-glutamate (mutant DELTA2-15, pH and temperature not specified in the publication) [Xu 2012b]; 8.23 mM for N-acetyl-L-glutamate (mutant DELTA2-19, pH and temperature not specified in the publication) [Xu 2012b]; 8.45 mM for N-acetyl-L-glutamate (mutant DELTA2-29, pH and temperature not specified in the publication) [Xu 2012b]; 13.68 mM for N-acetyl-L-glutamate (mutant E281A, pH and temperature not specified in the publication) [Xu 2012b]; 25.74 mM for N-acetyl-L-glutamate (mutant DELTA25, pH and temperature not specified in the publication) [Xu 2012b]
kcat in Corynebacterium glutamicum: 2 s-1 for N-acetyl-L-glutamate (mutant DELTA25, pH and temperature not specified in the publication, with 1 mM L-arginine) [Xu 2012b]; 3.2 s-1 for N-acetyl-L-glutamate (mutant DELTA25, pH and temperature not specified in the publication) [Xu 2012b]; 4.2 s-1 for N-acetyl-L-glutamate (mutant DELTA8, pH and temperature not specified in the publication, with 1 mM L-arginine) [Xu 2012b]; 6.4 s-1 for N-acetyl-L-glutamate (mutant DELTA8, pH and temperature not specified in the publication) [Xu 2012b]; 7.2 s-1 for N-acetyl-L-glutamate (mutant DELTA2-29, pH and temperature not specified in the publication, with 1 mM L-arginine) [Xu 2012b]; 7.9 s-1 for N-acetyl-L-glutamate (mutant DELTA2-29, pH and temperature not specified in the publication) [Xu 2012b]; 11.5 s-1 for N-acetyl-L-glutamate (mutant DELTA2-19, pH and temperature not specified in the publication, with 1 mM L-arginine) [Xu 2012b]; 12.4 s-1 for N-acetyl-L-glutamate (mutant DELTA2-19, pH and temperature not specified in the publication) [Xu 2012b]; 13.8 s-1 for N-acetyl-L-glutamate (mutant DELTA2-15, pH and temperature not specified in the publication, with 1 mM L-arginine) [Xu 2012b]; 15.2 s-1 for N-acetyl-L-glutamate (mutant DELTA2-15, pH and temperature not specified in the publication) [Xu 2012b]; 31.4 s-1 for N-acetyl-L-glutamate (wild-type, pH and temperature not specified in the publication, with 1 mM L-arginine) [Xu 2012b]; 32.8 s-1 for N-acetyl-L-glutamate (mutant W23A, pH and temperature not specified in the publication, with 1 mM L-arginine) [Xu 2012b]; 34.9 s-1 for N-acetyl-L-glutamate (mutant E281A, pH and temperature not specified in the publication, with 1 mM L-arginine) [Xu 2012b]; 36.1 s-1 for N-acetyl-L-glutamate (mutant G287A, pH and temperature not specified in the publication, with 1 mM L-arginine) [Xu 2012b]; 36.7 s-1 for N-acetyl-L-glutamate (mutant G287A, pH and temperature not specified in the publication) [Xu 2012b]; 37.4 s-1 for N-acetyl-L-glutamate (mutant R209K, pH and temperature not specified in the publication, with 1 mM L-arginine) [Xu 2012b]; 38.3 s-1 for N-acetyl-L-glutamate (mutant G287D, pH and temperature not specified in the publication, with 1 mM L-arginine) [Xu 2012b]; 38.5 s-1 for N-acetyl-L-glutamate (mutant E19A, pH and temperature not specified in the publication, with 1 mM L-arginine) [Xu 2012b]; 39.7 s-1 for N-acetyl-L-glutamate (mutant R209A, pH and temperature not specified in the publication, with 1 mM L-arginine) [Xu 2012b]
kcat in Corynebacterium glutamicum: 39.7 s-1 for N-acetyl-L-glutamate (mutant W23A, pH and temperature not specified in the publication) [Xu 2012b]; 41 s-1 for N-acetyl-L-glutamate (mutant E281A, pH and temperature not specified in the publication) [Xu 2012b]; 41.1 s-1 for N-acetyl-L-glutamate (mutant H268A, pH and temperature not specified in the publication, with 1 mM L-arginine) [Xu 2012b]; 41.3 s-1 for N-acetyl-L-glutamate (mutant G287D, pH and temperature not specified in the publication) [Xu 2012b]; 41.9 s-1 for N-acetyl-L-glutamate (mutant R209A, pH and temperature not specified in the publication) [Xu 2012b]; 42.1 s-1 for N-acetyl-L-glutamate (mutant E19R, pH and temperature not specified in the publication, with 1 mM L-arginine) [Xu 2012b]; 42.1 s-1 for N-acetyl-L-glutamate (mutant R209K, pH and temperature not specified in the publication) [Xu 2012b]; 43 s-1 for N-acetyl-L-glutamate (mutant H26A, pH and temperature not specified in the publication, with 1 mM L-arginine) [Xu 2012b]; 43.3 s-1 for N-acetyl-L-glutamate (mutant H268N, pH and temperature not specified in the publication) [Xu 2012b]; 43.4 s-1 for N-acetyl-L-glutamate (mutant H26A, pH and temperature not specified in the publication) [Xu 2012b]; 43.8 s-1 for N-acetyl-L-glutamate (mutant H268N, pH and temperature not specified in the publication, with 1 mM L-arginine) [Xu 2012b]; 44.1 s-1 for N-acetyl-L-glutamate (mutant E19A, pH and temperature not specified in the publication) [Xu 2012b]; 44.5 s-1 for N-acetyl-L-glutamate (mutant H268A, pH and temperature not specified in the publication) [Xu 2012b]; 44.8 s-1 for N-acetyl-L-glutamate (mutant E19R, pH and temperature not specified in the publication) [Xu 2012b]; 45.1 s-1 for N-acetyl-L-glutamate (wild-type, pH and temperature not specified in the publication) [Xu 2012b]
Variants in Corynebacterium glutamicum: DELTA2-15 (Km (N-acetyl-L-glutamate) increased compared to wild-type, kcat decreased compared to wild-type, IC50 (L-arginine) 71fold increased compared to wild-type) [Xu 2012b]; DELTA2-19 (Km (N-acetyl-L-glutamate) increased compared to wild-type, kcat decreased compared to wild-type, IC50 (L-arginine) 148fold increased compared to wild-type) [Xu 2012b]; DELTA2-29 (Km (N-acetyl-L-glutamate) increased compared to wild-type, kcat decreased compared to wild-type, IC50 (L-arginine) 163fold increased compared to wild-type) [Xu 2012b]; DELTA25 (Km (N-acetyl-L-glutamate) highly increased compared to wild-type, kcat highly decreased compared to wild-type, IC50 (L-arginine) 17fold increased compared to wild-type) [Xu 2012b]; DELTA8 (Km (N-acetyl-L-glutamate) increased compared to wild-type, kcat highly decreased compared to wild-type, IC50 (L-arginine) 16fold increased compared to wild-type) [Xu 2012b]; E19A (Km (N-acetyl-L-glutamate) similar to wild-type, kcat similar to wild-type, IC50 (L-arginine) 40fold increased compared to wild-type) [Xu 2012b]; E19R (Km (N-acetyl-L-glutamate) similar to wild-type, kcat similar to wild-type, IC50 (L-arginine) 61fold increased compared to wild-type) [Xu 2012b]; E281A (Km (N-acetyl-L-glutamate) highly increased compared to wild-type, kcat similar to wild-type, IC50 (L-arginine) 21fold increased compared to wild-type) [Xu 2012b]; G287A (Km (N-acetyl-L-glutamate) similar to wild-type, kcat decreased compared to wild-type, IC50 (L-arginine) 37fold increased compared to wild-type) [Xu 2012b]; G287D (Km (N-acetyl-L-glutamate) similar to wild-type, kcat similar to wild-type, IC50 (L-arginine) 40fold increased compared to wild-type) [Xu 2012b]; H268A (Km (N-acetyl-L-glutamate) similar to wild-type, kcat similar to wild-type, IC50 (L-arginine) 39fold increased compared to wild-type) [Xu 2012b]; H268N (Km (N-acetyl-L-glutamate) similar to wild-type, kcat similar to wild-type, IC50 (L-arginine) 58fold increased compared to wild-type) [Xu 2012b]; H26A (Km (N-acetyl-L-glutamate) similar to wild-type, kcat similar to wild-type, IC50 (L-arginine) 54fold increased compared to wild-type) [Xu 2012b]; R209A (Km (N-acetyl-L-glutamate) similar to wild-type, kcat similar to wild-type, IC50 (L-arginine) 46fold increased compared to wild-type) [Xu 2012b]; R209K (Km (N-acetyl-L-glutamate) similar to wild-type, kcat similar to wild-type, IC50 (L-arginine) 37fold increased compared to wild-type) [Xu 2012b]; W23A (Km (N-acetyl-L-glutamate) similar to wild-type, kcat similar to wild-type, IC50 (L-arginine) 4.5fold increased compared to wild-type) [Xu 2012b]
Subunits in Corynebacterium glutamicum: hexamer [Yang 2017]
Molecular weight in Corynebacterium glutamicum: 36000 Da (SDS-PAGE) [Xu 2012b]
Cloning in Corynebacterium glutamicum: expressed in Escherichia coli as a His-tagged fusion protein [Xu 2012b]
Purification in Corynebacterium glutamicum: using Ni-NTA chromatography [Xu 2012b]
Names used in Corynebacterium glutamicum: argB [Xu 2012b]; NagK [Xu 2012b, Yang 2017]; N-acetylglutamate kinase [Yang 2017]

Protein in Pseudomonas aeruginosa: studied in [Haas 1975a, Haas 1975b, Fernandez-Murga 2002, Fernandez-Murga 2008]; recombinant enzyme [Fernandez-Murga 2004]; argB (Q9HTN2) [Ramon-Maiques 2006, Min 2009, Yang 2017]
Natural substrates and products in Pseudomonas aeruginosa: ATP + N-acetyl-L-glutamate -> ADP + N-acetyl-L-glutamate 5-phosphate (enzyme synthesis not repressed by exogenous L-arginine or its precursors) [Haas 1975a]; ATP + N-acetyl-L-glutamate -> ADP + N-acetyl-L-glutamate 5-phosphate (second enzyme of arginine biosynthesis) [Haas 1975a]; ATP + N-acetyl-L-glutamate -> ADP + N-acetyl-L-glutamyl 5-phosphate (NAGK catalyzes the second step of arginine biosynthesis. In Pseudomonas aeruginosa, this step is rate limiting, and feedback regulated and sigmoidally inhibited by arginine) [Fernandez-Murga 2008]; ATP + N-acetyl-L-glutamate -> ADP + N-acetyl-L-glutamate 5-phosphate [Min 2009]; ATP + N-acetyl-L-glutamate -> ADP + N-acetyl-L-glutamyl 5-phosphate [Yang 2017]
Substrates and products in Pseudomonas aeruginosa: ATP + N-acetyl-L-glutamate -> ADP + N-acetyl-L-glutamate 5-phosphate [Haas 1975a, Fernandez-Murga 2004, Ramon-Maiques 2006]; ATP + N-acetyl-L-glutamate -> ADP + N-acetyl-L-glutamate 5-phosphate (product: in presence of hydroxylamine formation of N-acetyl-L-glutamate 5-hydroxamate + ADP + phosphate) [Haas 1975b]; ATP + N-carbamoyl-L-glutamate -> ADP + N-carbamoyl-L-glutamate 5-phosphate (at 33% of the activity with N-acetyl-L-glutamate) [Haas 1975b]; ATP + N-formyl-L-glutamate -> ADP + N-formyl-L-glutamate 5-phosphate (at 20% of the activity with N-acetyl-L-glutamate) [Haas 1975b]; dATP + N-acetyl-L-glutamate -> dADP + N-acetyl-L-glutamate 5-phosphate (as effective as ATP) [Haas 1975b]; not: ITP [Haas 1975b]; not: GTP [Haas 1975b]; N-propionyl-L-glutamate almost inactive [Haas 1975b]; ATP + N-acetyl-L-glutamate -> ADP + N-acetyl-L-glutamyl 5-phosphate [Fernandez-Murga 2008]
Cofactors in Pseudomonas aeruginosa: ATP [Fernandez-Murga 2008, Min 2009]
Metals and ions in Pseudomonas aeruginosa: Mg2+ (required) [Haas 1975a, Haas 1975b]; Ca2+ (Mn2+, Zn2+, Co2+ and Ca2+ in this order can partially replace Mg2+) [Haas 1975b]; Co2+ (Mn2+, Zn2+, Co2+ and Ca2+ in this order can partially replace Mg2+) [Haas 1975b]; Mg2+ (30 mM, slight inhibition) [Haas 1975b]; Mn2+ (Mn2+, Zn2+, Co2+ and Ca2+ in decreasing order can partially replace Mg2+) [Haas 1975b]; Zn2+ (Mn2+, Zn2+, Co2+ and Ca2+ in this order can partially replace Mg2+) [Haas 1975b]; Mg2+ [Fernandez-Murga 2008]
Inhibitors (-) in Pseudomonas aeruginosa: ADP [Haas 1975b]; arginine (feedback inhibition is markedly dependent on pH, above pH 9 no inhibition) [Haas 1975b]; L-citrulline [Haas 1975b]; MgCl2 (30 mM, slight inhibition) [Haas 1975b]; arginine (1 mM, 96% inhibition) [Fernandez-Murga 2002]; arginine [Ramon-Maiques 2006]; L-arginine (sigmoidal arginine inhibition kinetics, feedback inhibition, indentification of the N-terminal arginine site, mutational analysis, the mobile alphaH-beta16 loop of the arginine site is the modulatory signal receiver, overview) [Fernandez-Murga 2008]; L-arginine [Min 2009, Yang 2017]
KM in Pseudomonas aeruginosa: 2 mM for N-acetyl-L-glutamate (pH 7.2, 37°C) [Haas 1975b]; 3 mM for ATP (pH 7.2, 37°C) [Haas 1975b]; kinetics of enzyme mutants, overview [Fernandez-Murga 2008]; 3.1 mM for ATP (wild-type enzyme) [Fernandez-Murga 2008]; 3.1 mM for N-acetyl-L-glutamate (wild-type enzyme) [Fernandez-Murga 2008]
Specific activity in Pseudomonas aeruginosa: 130 µmol/min/mg (37°C, pH 7.5) [Fernandez-Murga 2004]
Variants in Pseudomonas aeruginosa: E17A (site-directed mutagenesis, the mutant shows reduced Vmax, the mutation results in decreased affinity of NAGK for arginine) [Fernandez-Murga 2008]; E17D (site-directed mutagenesis, the mutant shows reduced Vmax, the mutation results in decreased affinity of NAGK for arginine) [Fernandez-Murga 2008]; E17Q (site-directed mutagenesis, the mutant shows reduced Vmax, the mutation results in decreased affinity of NAGK for arginine) [Fernandez-Murga 2008]; E284D (site-directed mutagenesis, the mutant shows reduced Vmax and altered Km for the substrates) [Fernandez-Murga 2008]; G290A (site-directed mutagenesis, the mutant shows reduced Vmax and altered Km for the substrates) [Fernandez-Murga 2008]; H271N (site-directed mutagenesis, the mutant shows reduced Vmax and altered Km for the substrates) [Fernandez-Murga 2008]; K213 (site-directed mutagenesis, the mutant shows reduced Vmax and altered Km for the substrates) [Fernandez-Murga 2008]; N-helix N-terminal deletions spanning 16 residues dissociate NAGK to active dimers, those of 20 residues decrease the apparent affinity for arginine, and complete N-helix deletion of 26 residues abolishes arginine inhibition, overview [Fernandez-Murga 2008]; Q10A (site-directed mutagenesis, the mutant shows reduced Vmax and altered Km for the substrates) [Fernandez-Murga 2008]; R24E (site-directed mutagenesis, the mutant shows reduced Vmax , the mutation results in increased affinity of NAGK for arginine) [Fernandez-Murga 2008]; Y21A (site-directed mutagenesis, the mutant shows reduced Vmax and altered Km for the substrates) [Fernandez-Murga 2008]
Subunits in Pseudomonas aeruginosa: x * 29000, SDS-PAGE [Haas 1975a]; due to the capacity for self-association the enzyme can exist in different states of aggregation depending on the nature of the ligands and the concentration of phosphate buffer [Haas 1975a]; dimer (2 * 30000, SDS-PAGE) [Fernandez-Murga 2002]; hexamer (three homodimers are linked to form a ring-like hexamer) [Ramon-Maiques 2006]; hexamer (with an extra N-terminal-linked helix interlinking three dimers, the hexameric architecture is not essential for arginine inhibition but is functionally essential for physiologically relevant arginine control of NAGK) [Fernandez-Murga 2008]; hexamer [Yang 2017]
Molecular weight in Pseudomonas aeruginosa: 29000 Da (x * 29000, SDS-PAGE) [Haas 1975a]; 230000 Da (gel filtration) [Haas 1975a]; 30000 Da (2 * 30000, SDS-PAGE) [Fernandez-Murga 2002]; 180000 Da (gel filtration) [Fernandez-Murga 2004]
pH optimum in Pseudomonas aeruginosa: 7 (assay at) [Haas 1975a]; 6.5-9 [Haas 1975b]; 7.5 (assay at) [Fernandez-Murga 2008]
Temperature optimum in Pseudomonas aeruginosa: 25 °C (assay at) [Haas 1975a]; 37 °C (assay at) [Fernandez-Murga 2008]
Thermal stability in Pseudomonas aeruginosa: 70 °C (30 min, complete inactivation) [Fernandez-Murga 2004]
Stability in Pseudomonas aeruginosa: loss of activity on repeated freezing and thawing [Haas 1975a]
Storage in Pseudomonas aeruginosa: -20°C, stable over extended periods [Haas 1975a]; 4°C, 0.1 M phosphate buffer, stable [Haas 1975a]
Crystal structure in Pseudomonas aeruginosa: without arginine [Ramon-Maiques 2006]
Names used in Pseudomonas aeruginosa: NagK [Fernandez-Murga 2004, Ramon-Maiques 2006, Fernandez-Murga 2008, Min 2009, Yang 2017]; acetylglutamate kinase [Ramon-Maiques 2006]; N-acetyl-L-glutamate 5-phosphotransferase [Ramon-Maiques 2006]; N-acetylglutamate kinase [Ramon-Maiques 2006, Fernandez-Murga 2008, Yang 2017]; NAGS-K [Ramon-Maiques 2006]; N-acetyl-L-glutamate kinase [Min 2009]

Protein in Corynebacterium crenatum: studied in [Xu 2012a, Zhao 2016b]; argB (Q6R6P5) (gene argB) [Zhao 2016a]
Natural substrates and products in Corynebacterium crenatum: ATP + N-acetyl-L-glutamate <=> ADP + N-acetyl-L-glutamyl 5-phosphate [Zhao 2016a]; ATP + N-acetyl-L-glutamate -> ADP + N-acetyl-L-glutamyl 5-phosphate [Zhao 2016b]
Substrates and products in Corynebacterium crenatum: ATP + N-acetyl-L-glutamate -> ADP + N-acetyl-L-glutamate 5-phosphate [Xu 2012a]
Cofactors in Corynebacterium crenatum: ATP [Zhao 2016a]
Metals and ions in Corynebacterium crenatum: Mg2+ (required) [Zhao 2016a]; Mg2+ (40 mM used in assay conditions) [Zhao 2016b]
Inhibitors (-) in Corynebacterium crenatum: L-arginine [Xu 2012a]; L-arginine (feedback inhibition. SYPA5-5 N-acetylglutamate kinase feedback inhibition by L-arginine can be deregulated by introducing point mutations, H268N or R209A) [Zhao 2016a]; L-arginine (feedback inhibition, almost complete inhibition at 10 mM) [Zhao 2016b]
IC50 in Corynebacterium crenatum: 0.4 mM for L-arginine (wild-type, pH 8.0, 37°C) [Xu 2012a]; 21 mM for L-arginine (mutant H26E, pH 8.0, 37°C) [Xu 2012a]; 22 mM for L-arginine (mutant H268N, pH 8.0, 37°C) [Xu 2012a]; 24 mM for L-arginine (mutant E19R, pH 8.0, 37°C) [Xu 2012a]; 350 mM for L-arginine (mutant H268N/H26E, pH 8.0, 37°C) [Xu 2012a]; 784 mM for L-arginine (mutant H268N/H26E/E19R, pH 8.0, 37°C) [Xu 2012a]
KM in Corynebacterium crenatum: 3.29 mM for N-acetyl-L-glutamate (mutant H26E, pH 8.0, 37°C) [Xu 2012a]; 3.33 mM for N-acetyl-L-glutamate (mutant E19R, pH 8.0, 37°C) [Xu 2012a]; 3.36 mM for N-acetyl-L-glutamate (mutant H268N/H26E/E19R, pH 8.0, 37°C) [Xu 2012a]; 3.42 mM for N-acetyl-L-glutamate (wild-type, pH 8.0, 37°C) [Xu 2012a]; 3.42 mM for N-acetyl-L-glutamate (mutant H268N/H26E, pH 8.0, 37°C) [Xu 2012a]; 3.45 mM for N-acetyl-L-glutamate (mutant H268N, pH 8.0, 37°C) [Xu 2012a]
kcat in Corynebacterium crenatum: 31.4 s-1 for N-acetyl-L-glutamate (wild-type, pH 8.0, 37°C, with 1 mM L-arginine) [Xu 2012a]; 41 s-1 for N-acetyl-L-glutamate (mutant H26E, pH 8.0, 37°C, with 1 mM L-arginine) [Xu 2012a]; 41.1 s-1 for N-acetyl-L-glutamate (mutant H268N, pH 8.0, 37°C, with 1 mM L-arginine) [Xu 2012a]; 42 s-1 for N-acetyl-L-glutamate (mutant E19R, pH 8.0, 37°C, with 1 mM L-arginine) [Xu 2012a]; 44.4 s-1 for N-acetyl-L-glutamate (mutant H26E, pH 8.0, 37°C) [Xu 2012a]; 45.1 s-1 for N-acetyl-L-glutamate (wild-type, pH 8.0, 37°C) [Xu 2012a]; 45.3 s-1 for N-acetyl-L-glutamate (mutant H268N, pH 8.0, 37°C) [Xu 2012a]; 45.6 s-1 for N-acetyl-L-glutamate (mutant H268N/H26E, pH 8.0, 37°C, with 1 mM L-arginine) [Xu 2012a]; 45.8 s-1 for N-acetyl-L-glutamate (mutant E19R, pH 8.0, 37°C) [Xu 2012a]; 46 s-1 for N-acetyl-L-glutamate (mutant H268N/H26E/E19R, pH 8.0, 37°C, with 1 mM L-arginine) [Xu 2012a]; 46.1 s-1 for N-acetyl-L-glutamate (mutant H268N/H26E, pH 8.0, 37°C) [Xu 2012a]; 46.5 s-1 for N-acetyl-L-glutamate (mutant H268N/H26E/E19R, pH 8.0, 37°C) [Xu 2012a]
Specific activity in Corynebacterium crenatum: 0.62 µmol/min/mg (wild type enzyme, at pH 8.0 and 37°C) [Zhao 2016b]; 0.77 µmol/min/mg (mutant enzyme R209A, at pH 8.0 and 37°C) [Zhao 2016b]; 0.79 µmol/min/mg (mutant enzyme H268N, at pH 8.0 and 37°C) [Zhao 2016b]
Function in Corynebacterium crenatum: malfunction (argB gene coding the N-acetyl-L-glutamate kinase is first overexpressed in the strain SYPA5-5, whereas the L-arginine production is narrowly increased by 15.4%) [Xu 2012a]; metabolism (N-acetylglutamate synthase/kinase catalyzes a rate limiting step in L-arginine biosynthesis. The activity of the enzyme is allosterically regulated by L-arginine, The pathway and regulatory modes involved in l-arginine biosynthesis in Corynebacterium crenatum SYPA5-5, overview) [Zhao 2016a]
Variants in Corynebacterium crenatum: E19R (Km and kcat (N-acetyl-L-glutamate) similar to wild-type, IC50 (L-arginine) approximately 55fold increased compared to wild-type) [Xu 2012a]; H268N (Km and kcat (N-acetyl-L-glutamate) similar to wild-type, IC50 (L-arginine) approximately 55fold increased compared to wild-type) [Xu 2012a]; H268N/H26E (Km and kcat (N-acetyl-L-glutamate) similar to wild-type, IC50 (L-arginine) 875fold increased compared to wild-type) [Xu 2012a]; H268N/H26E/E19R (Km and kcat (N-acetyl-L-glutamate) similar to wild-type, IC50 (L-arginine) 1960fold increased compared to wild-type) [Xu 2012a]; H26E (Km and kcat (N-acetyl-L-glutamate) similar to wild-type, IC50 (L-arginine) approximately 55fold increased compared to wild-type) [Xu 2012a]; A26V (site-directed mutagenesis, the mutation deregulates the feedback inhibition of the enzyme) [Zhao 2016a]; E19R (site-directed mutagenesis, the mutation increases the 50% inhibitoryL--arginine concentration significantly in vitro, which deregulates the feedback inhibition of CcNAGK by L-arginine in SYPA5-5 during the fermentation) [Zhao 2016a]; G287D (site-directed mutagenesis, the mutation increases the 50% inhibitoryL--arginine concentration significantly in vitro, which deregulates the feedback inhibition of CcNAGK by L-arginine in SYPA5-5 during the fermentation) [Zhao 2016a]; H268N (site-directed mutagenesis, the mutant strain shows accumulation of large amounts of pathway intermediates L-citrulline and L-ornithine and decreased production of L-arginine. Transcription levels of argGH decrease accompanied with the reduction of argininosuccinate synthase activity, which leads to the metabolic obstacle from L-citrulline to L-arginine) [Zhao 2016a]; H268N (site-directed mutagenesis, the mutation increases the 50% inhibitoryL--arginine concentration significantly in vitro, which deregulates the feedback inhibition of CcNAGK by L-arginine in SYPA5-5 during the fermentation) [Zhao 2016a]; H26E (site-directed mutagenesis, the mutation increases the 50% inhibitoryL--arginine concentration significantly in vitro, which deregulates the feedback inhibition of CcNAGK by L-arginine in SYPA5-5 during the fermentation) [Zhao 2016a]; M31V (site-directed mutagenesis, the mutation deregulates the feedback inhibition of the enzyme) [Zhao 2016a]; construction of feedback inhibition deregulated Corynebacterium crenatum mutant strains, phenotypes, overview [Zhao 2016a]; R209A (site-directed mutagenesis, the mutant strain shows accumulation of large amounts of pathway intermediates L-citrulline and L-ornithine and decreased production of L-arginine. Transcription levels of argGH decrease accompanied with the reduction of argininosuccinase activity, which leads to the metabolic obstacle from L-citrulline to L-arginine) [Zhao 2016a]
Variants in Corynebacterium crenatum: R209A (site-directed mutagenesis, the mutation increases the 50% inhibitoryL--arginine concentration significantly in vitro, which deregulates the feedback inhibition of CcNAGK by L-arginine in SYPA5-5 during the fermentation) [Zhao 2016a]; H268N (the mutation significantly decreases the sensitivity of the enzyme to L-arginine and keeps the specific activity as compared to the wild type enzyme) [Zhao 2016b]; R209A (the mutation significantly decreases the sensitivity of the enzyme to L-arginine and keeps the specific activity as compared to the wild type enzyme) [Zhao 2016b]
Molecular weight in Corynebacterium crenatum: 36000 Da (recombinant protein) [Xu 2012a]
pH optimum in Corynebacterium crenatum: 8 (assay at) [Xu 2012a, Zhao 2016a]
Temperature optimum in Corynebacterium crenatum: 37 °C (assay at) [Xu 2012a, Zhao 2016a]
Cloning in Corynebacterium crenatum: expressed in Escherichia coli [Xu 2012a]; gene argB, cloning in Escherichia coli strain JM109 and recombinant expression of wild-type and mutant enzymes in Corynebacterium crenatum strain SYPA5-5 [Zhao 2016a]; expressed in Escherichia coli JM109 cells [Zhao 2016b]
Names used in Corynebacterium crenatum: argB [Xu 2012a, Zhao 2016b]; NagK [Xu 2012a, Zhao 2016b]; CcNAGK [Zhao 2016a]; N-acetylglutamate kinase [Zhao 2016a, Zhao 2016b]; SYPA5-5 N-acetylglutamate kinase [Zhao 2016a]

References:
[Haas 1975a] Haas, D.; Leisinger, T. N-acetylglutamate 5-phosphotransferase of Pseudomonas aeruginosa. Purification and ligand-directed association-dissociation (1975), Eur. J. Biochem., 52, 365-375.
[Haas 1975b] Haas, D.; Leisinger, T. N-acetylglutamate 5-phosphotransferase of Pseudomonas aeruginosa. Catalytic and regulatory properties (1975), Eur. J. Biochem., 52, 377-383.
[Fernandez-Murga 2002] Fernandez-Murga, M.L.; Ramon-Maiques, S.; Gil-Ortiz, F.; Fita, I.; Rubio, V. Towards structural understanding of feedback control of arginine biosynthesis: cloning and expression of the gene for the arginine-inhibited N-acetyl-L-glutamate kinase from Pseudomonas aeruginosa, purification and crystallization of the recombinant enzyme and preliminary X-ray studies (2002), Acta Crystallogr. Sect. D, 58, 1045-1047.
[Fernandez-Murga 2004] Fernandez-Murga, M.L.; Gil-Ortiz, F.; Llacer, J.L.; Rubio, V. Arginine biosynthesis in Thermotoga maritima: characterization of the arginine-sensitive N-acetyl-L-glutamate kinase (2004), J. Bacteriol., 186, 6142-6149.
[Ramon-Maiques 2006] Ramon-Maiques, S.; Fernandez-Murga, M.L.; Gil-Ortiz, F.; Vagin, A.; Fita, I.; Rubio, V. Structural bases of feed-back control of arginine biosynthesis, revealed by the structures of two hexameric N-acetylglutamate kinases, from Thermotoga maritima and Pseudomonas aeruginosa (2006), J. Mol. Biol., 356, 695-713.
[Fernandez-Murga 2008] Fernandez-Murga, M.L.; Rubio, V. Basis of arginine sensitivity of microbial N-acetyl-L-glutamate kinases: mutagenesis and protein engineering study with the Pseudomonas aeruginosa and Escherichia coli enzymes (2008), J. Bacteriol., 190, 3018-3025.
[Min 2009] Min, L.; Jin, Z.; Caldovic, L.; Morizono, H.; Allewell, N.M.; Tuchman, M.; Shi, D. Mechanism of allosteric inhibition of N-acetyl-L-glutamate synthase by L-arginine (2009), J. Biol. Chem., 284, 4873-4880.
[Xu 2012a] Xu, M.; Rao, Z.; Dou, W.; Yang, J.; Jin, J.; Xu, Z. Site-directed mutagenesis and feedback-resistant N-acetyl-L-glutamate kinase (NAGK) increase Corynebacterium crenatum L-arginine production (2012), Amino Acids, 43, 255-266.
[Xu 2012b] Xu, M.; Rao, Z.; Dou, W.; Jin, J.; Xu, Z. Site-directed mutagenesis studies on the L-arginine-binding sites of feedback inhibition in N-acetyl-L-glutamate kinase (NAGK) from Corynebacterium glutamicum (2012), Curr. Microbiol., 64, 164-172.
[Zhao 2016a] Zhao, Q.; Luo, Y.; Dou, W.; Zhang, X.; Zhang, X.; Zhang, W.; Xu, M.; Geng, Y.; Rao, Z.; Xu, Z. Controlling the transcription levels of argGH redistributed L-arginine metabolic flux in N-acetylglutamate kinase and ArgR-deregulated Corynebacterium crenatum (2016), J. Ind. Microbiol. Biotechnol., 43, 55-66.
[Yang 2017] Yang, X. Conformational dynamics play important roles upon the function of N-acetylglutamate kinase (2017), Appl. Microbiol. Biotechnol., 101, 3485-3492 .
[Zhao 2016b] Zhao, Q.; Luo, Y.; Dou, W.; Zhang, X.; Zhang, X.; Zhang, W.; Xu, M.; Geng, Y.; Rao, Z.; Xu, Z. Controlling the transcription levels of argGH redistributed L-arginine metabolic flux in N-acetylglutamate kinase and ArgR-deregulated Corynebacterium crenatum (2016), J. Ind. Microbiol. Biotechnol., 43, 55-66 .